# intermembrane transport lipoprotein PqiC
KEGG ortholog K09857
Symbol: pqiC

[Functional classification]
* KEGG Orthology (KO) > Brite Hierarchies > Protein families: signaling and cellular processes > Transporters
* Transporters > Other transporters > Others

[Genes in model organisms]
* Escherichia coli K-12 MG1655: pqiC
* Pseudomonas aeruginosa PAO1: PA4963

[Cross-references]
* COG: COG3009
* TC: 9.A.69.1

[References]
* Nakayama T and Zhang-Akiyama QM. pqiABC and yebST, Putative mce Operons of Escherichia coli, Encode Transport Pathways and Contribute to Membrane Integrity. J Bacteriol 199:e00606-16 (2017) doi:10.1128/JB.00606-16
